A KEGG ortholog group

## Functional classification
* KEGG Orthology (KO) > Brite Hierarchies > Protein families: genetic information processing > Chaperones and folding catalysts
* KEGG Orthology (KO) > Brite Hierarchies > Protein families: signaling and cellular processes > Exosome
* Chaperones and folding catalysts > Heat shock proteins > HSP60 / Chaperonin
* Exosome > Exosomal proteins > Exosomal proteins of haemopoietic cells  (B-cell, T-cell, DC-cell, reticulocyte, and mast cell)
* Exosome > Exosomal proteins > Exosomal proteins of colorectal cancer cells
* Exosome > Exosomal proteins > Exosomal proteins of bladder cancer cells

This ortholog is T-complex protein 1 subunit eta.
KEGG ortholog K09499
Symbol: CCT7

## Genes in model organisms
* Homo sapiens (human): CCT7
* Mus musculus (house mouse): Cct7
* Drosophila melanogaster (fruit fly): CCT7
* Caenorhabditis elegans (nematode): cct-7
* Saccharomyces cerevisiae (budding yeast): CCT7
* Arabidopsis thaliana (thale cress): AT3G11830
* Rattus norvegicus (rat): Cct7
* Danio rerio (zebrafish): cct7
* Schizosaccharomyces pombe (fission yeast): cct7
* Oryza sativa japonica (Japanese rice): 4341893

## References
* Zebol JR et al. The CCT/TRiC chaperonin is required for maturation of sphingosine kinase 1. Int J Biochem Cell Biol 41:822-7 (2009) doi:10.1016/j.biocel.2008.08.012
